Plant Extracts
Caenorhabditis elegans, Comparative Toxicogenomics Database, MeSH D010936

Plant Extracts results in increased expression of protein:
- hsp-16.2, sod-3 (PMID 30077708)

Interactions in context:
- DAF-16 gene mutant form inhibits the reaction [Plant Extracts results in increased expression of HSP-16.2 protein] (PMID 30077708)
- DAF-16 gene mutant form inhibits the reaction [Plant Extracts results in increased expression of SOD-3 protein] (PMID 30077708)
- Plant Extracts affects the reaction [SIR-2.1 protein affects the expression of SNCA protein] (PMID 29976995)

Effects on cell and tissue processes:
- Plant Extracts affects determination of adult lifespan, in Tissues (PMID 30077708)
- [Plant Extracts affects determination of adult lifespan] which results in increased positive regulation of multicellular organismal process, in Tissues (PMID 30077708)
- Plant Extracts inhibits the reaction [Hydrogen Peroxide affects determination of adult lifespan], in Tissues (PMID 30077708)
- Plant Extracts inhibits the reaction [[Hydrogen Peroxide affects determination of adult lifespan] which results in increased negative regulation of multicellular organismal process], in Tissues (PMID 30077708)
- Plant Extracts inhibits the reaction [juglone affects determination of adult lifespan], in Tissues (PMID 30077708)
- Plant Extracts inhibits the reaction [[juglone affects determination of adult lifespan] which results in increased negative regulation of multicellular organismal process], in Tissues (PMID 30077708)
- Plant Extracts inhibits the reaction [Hydrogen Peroxide results in increased negative regulation of multicellular organismal process], in Tissues (PMID 30077708)
- Plant Extracts inhibits the reaction [juglone results in increased negative regulation of multicellular organismal process], in Tissues (PMID 30077708)
- Plant Extracts inhibits the reaction [Hydrogen Peroxide results in increased negative regulation of oviposition], in Tissues (PMID 30077708)
- Plant Extracts inhibits the reaction [juglone results in increased negative regulation of oviposition], in Tissues (PMID 30077708)
- Plant Extracts results in increased positive regulation of protein import into nucleus, in Tissues (PMID 30077708)
- [Plant Extracts results in increased positive regulation of protein import into nucleus] which affects the localization of DAF-16 protein, in Tissues (PMID 30077708)
- Plant Extracts inhibits the reaction [Hydrogen Peroxide results in increased positive regulation of reactive oxygen species biosynthetic process], in Tissues (PMID 30077708)
- Plant Extracts inhibits the reaction [Hydrogen Peroxide results in increased protein oxidation], in Tissues (PMID 30077708)
- Plant Extracts results in decreased protein oxidation, in Tissues (PMID 30077708)
- Plant Extracts results in decreased response to heat, in Tissues (PMID 30077708)
